# Pilocarpine hydrochloride (JP18/USP)
KEGG drug D02200
Also called: Isopto carpine (TN); Pilopine HS (TN); Salagen (TN); Sanpilo (TN)

## Properties
- Formula: C11H16N2O2. HCl
- Exact mass: 244.0979
- Mol weight: 244.72

## Efficacy
- Antiglaucoma, Miotic, Salivation accelaletor, Muscarinic acetylcholine receptor agonist

## Diseases
- Open-angle glaucoma
- Sjogren's Syndrome

## Targets
- CHRM3
- CHRM2

## Pathways of the targets
- Neuroactive ligand-receptor interaction (hsa04080)
- Cholinergic synapse (hsa04725)
- Salivary secretion (hsa04970)

## Metabolism
- Enzyme: CYP2A6

## Class
- Neuropsychiatric agent
- DG01490  Muscarinic cholinergic receptor agonist
- DG01719  Parasympathomimetic agent
- Ophthalmic agent
- DG03201  Intraocular pressure lowering agent
- Metabolizing enzyme substrate
- DG01638  CYP2A6 substrate

## Products
- PILOCARPINE HYDRCHLORIDE (Bryant Ranch Prepack), PILOCARPINE HYDRCHLORIDE (Paddock Laboratories), PILOCARPINE HYDROCHLORIDE (AMICI PHARMACEUTICALS LLC), PILOCARPINE HYDROCHLORIDE (Actavis Pharma), PILOCARPINE HYDROCHLORIDE (Akorn), PILOCARPINE HYDROCHLORIDE (American Health Packaging), PILOCARPINE HYDROCHLORIDE (Amneal Pharmaceuticals NY LLC), PILOCARPINE HYDROCHLORIDE (Amneal Pharmaceuticals NY LLC), PILOCARPINE HYDROCHLORIDE (Amneal Pharmaceuticals of New York LLC), PILOCARPINE HYDROCHLORIDE (Aurobindo Pharma Limited), PILOCARPINE HYDROCHLORIDE (AvPAK), PILOCARPINE HYDROCHLORIDE (Bryant Ranch Prepack), PILOCARPINE HYDROCHLORIDE (Bryant Ranch Prepack), PILOCARPINE HYDROCHLORIDE (Lannett Company), PILOCARPINE HYDROCHLORIDE (NorthStar Rx LLC), PILOCARPINE HYDROCHLORIDE (Sandoz), PILOCARPINE HYDROCHLORIDE (Somerset Therapeutics)

## Classification
- Anatomical Therapeutic Chemical (ATC) classification > N NERVOUS SYSTEM > N07 OTHER NERVOUS SYSTEM DRUGS > N07A PARASYMPATHOMIMETICS > N07AX Other parasympathomimetics > N07AX01 Pilocarpine
- Anatomical Therapeutic Chemical (ATC) classification > S SENSORY ORGANS > S01 OPHTHALMOLOGICALS > S01E ANTIGLAUCOMA PREPARATIONS AND MIOTICS > S01EB Parasympathomimetics > S01EB01 Pilocarpine
- USP drug classification > Dental and Oral Agents > Pilocarpine
- USP drug classification > Ophthalmic Agents > Intraocular Pressure Lowering Agents > Cholinergic Agonists, Ophthalmic > Pilocarpine
- Therapeutic category of drugs in Japan > 1  Agents affecting nervous system and sensory organs > 13  Agents affecting sensory organs > 131  Ophthalmic agents > 1312  Miotic agents
- Therapeutic category of drugs in Japan > 2  Agents affecting individual organs > 23  Digestive organ agents > 239  Miscellaneous > 2399  Others
- Drug groups > Neuropsychiatric agent > DG01490  Muscarinic cholinergic receptor agonist > DG00992  Pilocarpine
- Drug groups > Neuropsychiatric agent > DG01719  Parasympathomimetic agent > DG00992  Pilocarpine
- Drug groups > Ophthalmic agent > DG03201  Intraocular pressure lowering agent > DG00992  Pilocarpine
- Drug groups > Metabolizing enzyme substrate > DG01638  CYP2A6 substrate > DG00992  Pilocarpine
- Drug classes > Ophthalmic agent > DG03201  Intraocular pressure lowering agent
- Target-based classification of drugs > G Protein-coupled receptors > Rhodopsin family > Acetylcholine (muscarinic) > CHRM2
- Target-based classification of drugs > G Protein-coupled receptors > Rhodopsin family > Acetylcholine (muscarinic) > CHRM3
- Drugs listed in the Japanese Pharmacopoeia > Chemicals
- Drug metabolizing enzymes and transporters [br08309.html] > Drug metabolizing enzymes

## Comment
- Therapeutic category: 1312 2399
- ATC code: N07AX01 S01EB01
- Chemical structure group: DG00992
- Product (DG00992): D02200<JP/US>

## Cross-references
- CAS: 54-71-7
- PubChem: 7849260
- LigandBox: D02200
- NIKKAJI: J231.249B
